Organism: Sodalis glossinidius (strain morsitans)

Member: Anhydro-N-acetylmuramic acid kinase, gene anmK (SG1445), UniProt Q2NT05, EC 2.7.1.170
  1,6-anhydro-N-acetyl-beta-muramate + ATP + H2O = N-acetyl-D-muramate 6-phosphate + ADP + H(+) [RHEA:24952]
  Evidence for the pathway: by sequence model

Pathway: 1,6-anhydro-N-acetylmuramate degradation (amino-sugar metabolism) in Sodalis glossinidius (strain morsitans).
